Organism: Homo sapiens
Category: Drug Action

Compounds and other labels in the diagram:
Phenylephrine

Pathway: Phenylephrine Drug Metabolism Action Pathway (SMP0142845, PW144513)